Curated chemical-gene interactions, Comparative Toxicogenomics Database
Organism: Rattus norvegicus

Effects on cell and tissue processes:
- [1,2-bis(2,4,6-tribromophenoxy)ethane affects lipid metabolic process] which affects the abundance of the compound, in Serum (PMID 38969211)

Compound: lysophosphatidylethanolamine (MeSH C008301)
